Pathway figure: Enhancement of Beta-Alanine Biosynthesis in Escherichia coli Based on Multivariate Modular Metabolic Engineering
Paper: Enhancement of β-Alanine Biosynthesis in Escherichia coli Based on Multivariate Modular Metabolic Engineering. Jian Xu, et al. Biology (Basel). 2021 Oct;10(10):1017. PMC8533518, F1
Text mining of the figure suggests these Homo sapiens genes: MAL, ACE, CIT, ASPA

Caption: The biosynthesis pathway of β-alanine. The β-alanine biosynthetic pathway was divided into three modules (A) and the key genes were overexpressed on the plasmids (B). Gly: glycerol; DHA: dihydroxyacetone; DHAP: dihydroxyacetone phosphate; G3P: glyceraldehyde-3-P; PEP: phosphoenolpyruvate; PYR: pyruvate; ACE-COA: acetyl-CoA; OAA: oxaloacetate; CIT: citrate; ICIT: isocitrate; AKET: α- ketoglutarate; VAL: valine; SCU-COA: succinyl-CoA; SUC: succinate; FUM: fumarate; MAL: malate; ASP: L-aspartate; BALA: β-alanine.
